Signal transduction of ginseng gintonin on the mammalian cell plasma membrane via LPA receptors, GPR40, and GPR55
Ginseng gintonin, aging societies, and geriatric brain diseases. Sun-Hye Choi, et al. Integr Med Res. 2021 Mar;10(1):100450. PMC7426447, F2

Signal transduction of ginseng gintonin on the mammalian cell plasma membrane via LPA receptors, GPR40, and GPR55. Gintonin activates LPA GPCRs, GPR40 and GPR55, respectively, which can lead to intracellular responses through the regulations of ion channels and receptors. In nervous system, gintonin-mediated signaling transduction pathway can be also coupled to neurotransmitter (i.e., acetylcholine, dopamine, norepinephrine, and serotonin) release for intercellular communications and to stimulations of BDNF and VEGF releases. The released neurotransmitters and neurotrophic factors further regulate their respective receptors to exhibit ginseng gintonin-mediated in vivo biological effects. Thus, in vivo biological effects of ginseng gintonin might be achieved via LPA receptors, GPR40, and/or GPR55 and indirectly via activations of respective receptors by ligands released by gintonin treatment. ACh, acetylcholine; DA, dopamine; NE, norepinephrine; 5-HT, serotonin.

Possible Homo sapiens genes, matched automatically to the figure's text: LPA, GPR55, CA1, BDNF
Possible Mus musculus genes, matched automatically to the figure's text: Gpr55, Plcb3, pc, pk, da, Bdnf
